(R)-pantothenate biosynthesis in Bartonella quintana (strain Toulouse) (Rochalimaea quintana)

Class: Cofactor biosynthesis

Sub-pathway: (R)-pantoate from 3-methyl-2-oxobutanoate
Step 1 of 2: 3-methyl-2-oxobutanoate hydroxymethyltransferase, gene panB (BQ04320), UniProt Q6G078, EC 2.1.2.11
  (6R)-5,10-methylene-5,6,7,8-tetrahydrofolate + 3-methyl-2-oxobutanoate + H2O = 2-dehydropantoate + (6S)-5,6,7,8-tetrahydrofolate [RHEA:11824]
  Cofactors: Mg(2+)
  Location: Cytoplasm
  Function: Catalyzes the reversible reaction in which hydroxymethyl group from 5,10-methylenetetrahydrofolate is transferred onto alpha-ketoisovalerate to form ketopantoate.
  Evidence for the pathway: by sequence model

Sub-pathway: (R)-pantothenate from (R)-pantoate and beta-alanine
Step 1 of 1: Pantothenate synthetase, gene panC (BQ04310), UniProt Q6G079, EC 6.3.2.1
  (R)-pantoate + beta-alanine + ATP = (R)-pantothenate + AMP + diphosphate + H(+) [RHEA:10912]
  Location: Cytoplasm
  Evidence for the pathway: by sequence model
